Pathway: (S)-allantoin degradation
Organism: Escherichia coli O9:H4 (strain HS)

Class: Nitrogen metabolism

Member: Ureidoglycolate lyase, gene allA (EcHS_A0579), UniProt A7ZXF9, EC 4.3.2.3
  (S)-ureidoglycolate = urea + glyoxylate [RHEA:11304]
  Cofactors: Ni(2+)
  Evidence for the pathway: by sequence model

Sub-pathway: allantoate from (S)-allantoin
Step 1 of 1: Allantoinase, gene allB (EcHS_A0585), UniProt A7ZXG5, EC 3.5.2.5
  (S)-allantoin + H2O = allantoate + H(+) [RHEA:17029]
  Cofactors: Zn(2+)
  Evidence for the pathway: by sequence model
